One subsystem of Curated model of A. baumannii ATCC 19606 (BioModels MODEL2406250008), a genome-scale metabolic model of Acinetobacter baumannii ATCC 19606 = CIP 70.34 = JCM 6841: 26 reactions and 29 genes.

1. (S)-1-pyrroline-5-carboxylate:NAD+ oxidoreductase, EC 1.2.1.88
   (S)-1-Pyrroline-5-carboxylate + NAD+ + 2 H2O => NADH + L-Glutamate + H+  (cytoplasm)
   Genes: PROKKA_03130

2. L-glutamate:NAD+ oxidoreductase (transaminating), EC 1.4.1.14
   2 L-Glutamate + NAD+ => L-Glutamine + 2-Oxoglutarate + NADH + H+  (cytoplasm)
   Genes: PROKKA_01458 and PROKKA_01459

3. L-Alanine:2-oxoglutarate aminotransferase, EC 2.6.1.2
   2-Oxoglutarate + L-Alanine <=> Pyruvate + L-Glutamate  (cytoplasm)
   Genes: PROKKA_03209

4. L-Glutamate:NADP+ oxidoreductase (transaminating), EC 1.4.1.13
   2 L-Glutamate + NADP+ => L-Glutamine + 2-Oxoglutarate + NADPH + H+  (cytoplasm)
   Genes: PROKKA_02603 and PROKKA_01459

5. L-Aspartate:2-oxoglutarate aminotransferase, EC 2.6.1.1
   Oxaloacetate + L-Glutamate <=> L-Aspartate + 2-Oxoglutarate  (cytoplasm)
   Genes: PROKKA_02062

6. 4-aminobutanoate:2-oxoglutarate aminotransferase, EC 2.6.1.19
   4-Aminobutanoate + 2-Oxoglutarate <=> Succinate semialdehyde + L-Glutamate  (cytoplasm)
   Genes: PROKKA_01364

7. L-glutamate:NAD+ oxidoreductase (deaminating), EC 1.4.1.2, 1.4.1.3
   L-Glutamate + NAD+ + H2O => 2-Oxoglutarate + Ammonia + NADH + H+  (cytoplasm)
   Genes: PROKKA_01509 or PROKKA_00288

8. L-Glutamate:NADP+ oxidoreductase (deaminating), EC 1.4.1.3, 1.4.1.4, 1.4.1.13
   L-Glutamate + NADP+ + H2O => 2-Oxoglutarate + Ammonia + NADPH + H+  (cytoplasm)
   Genes: PROKKA_01509 or PROKKA_00288

9. L-Glutamate:ammonia ligase (ADP-forming), EC 6.3.1.2
   L-Glutamate + Ammonia + ATP => L-Glutamine + ADP + Orthophosphate  (cytoplasm)
   Genes: PROKKA_02198 or PROKKA_02507

10. L-glutamine amidohydrolase, EC 3.5.1.2, 3.5.1.38
   L-Glutamine + H2O => L-Glutamate + Ammonia  (cytoplasm)
   Genes: PROKKA_00117 or PROKKA_00973

11. HCO3:L-glutamine amido-ligase (ADP-forming, carbamate-phosphorylating), EC 6.3.5.5
   L-Glutamine + 2 ATP + HCO3- + H2O => L-Glutamate + Carbamoyl phosphate + 2 ADP + Orthophosphate  (cytoplasm)
   Genes: PROKKA_01911 and PROKKA_01912

12. carbamoyl-phosphate:L-aspartate carbamoyltransferase, EC 2.1.3.2
   Carbamoyl phosphate + L-Aspartate => N-Carbamoyl-L-aspartate + Orthophosphate  (cytoplasm)
   Genes: PROKKA_03444

13. L-Aspartate:L-glutamine amido-ligase (AMP-forming), EC 6.3.5.4
   L-Aspartate + ATP + L-Glutamine + H2O => L-Glutamate + L-Asparagine + AMP + Diphosphate  (cytoplasm)

14. L-Asparagine amidohydrolase, EC 3.5.1.1, 3.5.1.38, 3.5.5.4
   L-Asparagine + H2O => L-Aspartate + Ammonia  (cytoplasm)
   Genes: PROKKA_00703 or PROKKA_03211

15. L-Aspartic acid:oxygen oxidoreductase (deaminating), EC 1.4.3.2, 1.4.3.16
   L-Aspartate + Oxygen + H2O => Oxaloacetate + Ammonia + Hydrogen peroxide  (cytoplasm)
   Genes: PROKKA_02043

16. L-Aspartate ammonia-lyase (fumarate-forming), EC 4.3.1.1
   L-Aspartate => Fumarate + Ammonia  (cytoplasm)
   Genes: PROKKA_02952

17. Aspartate racemase, EC 5.1.1.13
   L-Aspartate <=> D-Aspartate  (cytoplasm)
   Genes: PROKKA_02442

18. IMP:L-aspartate ligase (GDP-forming), EC 6.3.4.4
   IMP + GTP + L-Aspartate => N6-(1,2-Dicarboxyethyl)-AMP + GDP + Orthophosphate  (cytoplasm)
   Genes: PROKKA_03431

19. N6-(1,2-dicarboxyethyl)AMP AMP-lyase (fumarate-forming), EC 4.3.2.2
   N6-(1,2-Dicarboxyethyl)-AMP => Fumarate + AMP  (cytoplasm)
   Genes: PROKKA_02130

20. L-Citrulline:L-aspartate ligase (AMP-forming), EC 6.3.4.5
   L-Citrulline + L-Aspartate + ATP => AMP + Diphosphate + N-(L-Arginino)succinate  (cytoplasm)
   Genes: PROKKA_00037

21. 2-(Nomega-L-arginino)succinate arginine-lyase (fumarate-forming), EC 4.3.2.1
   N-(L-Arginino)succinate => Fumarate + L-Arginine  (cytoplasm)
   Genes: PROKKA_00866

22. 5-Phosphoribosylamine:diphosphate phospho-alpha-D-ribosyltransferase (glutamate-amidating), EC 2.4.2.14
   5-Phospho-alpha-D-ribose 1-diphosphate + L-Glutamine + H2O => 5-Phosphoribosylamine + Diphosphate + L-Glutamate  (cytoplasm)
   Genes: PROKKA_02373

23. succinate-semialdehyde:NAD+ oxidoreductase, EC 1.2.1.16, 1.2.1.24
   Succinate semialdehyde + NAD+ + H2O => Succinate + NADH + H+  (cytoplasm)
   Genes: PROKKA_03704 or PROKKA_01365 or PROKKA_00083

24. succinate-semialdehyde:NADP+ oxidoreductase, EC 1.2.1.16, 1.2.1.79
   Succinate semialdehyde + NADP+ + H2O => Succinate + NADPH + H+  (cytoplasm)
   Genes: PROKKA_03704 or PROKKA_01365 or PROKKA_00083

25. (S)-1-pyrroline-5-carboxylate:NADP+ oxidoreductase, EC 1.2.1.88
   (S)-1-Pyrroline-5-carboxylate + NADP+ + 2 H2O => NADPH + L-Glutamate + H+  (cytoplasm)
   Genes: PROKKA_03130

26. Citrate permease, EC 6.3.1.17
   External Citrate [extracellular] => Citrate [cytoplasm]

Subsystem: Alanine, aspartate and glutamate metabolism